pendimethalin
Caenorhabditis elegans, Comparative Toxicogenomics Database, MeSH C030856

Effects on cell and tissue processes:
- pendimethalin affects meiotic chromosome separation (PMID 30763314)
